EC 2.1.3.12: decarbamoylnovobiocin carbamoyltransferase (BRENDA)
KEGG pathways: Biosynthesis of secondary metabolites; Novobiocin biosynthesis
MetaCyc pathways: novobiocin biosynthesis

Protein in Streptomyces niveus: novN (Q9L9F4) [Gomez Garcia 2008]; studied in [Freel Meyers 2004a, Freel Meyers 2004b, Xu 2004]
Natural substrates and products in Streptomyces niveus: carbamoyl phosphate + decarbamoylnovobiocin -> phosphate + novobiocin (the enzyme is involved in the biosynthesis of the aminocoumarin antibiotics, novobiocin) [Freel Meyers 2004a, Xu 2004]
Substrates and products in Streptomyces niveus: carbamoyl phosphate + decarbamoylnovobiocin -> phosphate + novobiocin [Freel Meyers 2004a]; 2 carbamoyl phosphate + N,N'-bis(7-[[(2R,3R,4S,5R)-3,4-dihydroxy-5-methoxy-6,6-dimethyltetrahydro-2H-pyran-2-yl]oxy]-4-hydroxy-8-methyl-2-oxo-2H-chromen-3-yl)-3-methyl-1H-pyrrole-2,4-dicarboxamide -> 2 phosphate + (3-methyl-1H-pyrrole-2,4-diyl)bis[carbonylimino(4-hydroxy-8-methyl-2-oxo-2H-chromene-3,7-diyl)oxy-(2R,3R,4S,5R)-3-hydroxy-5-methoxy-6,6-dimethyltetrahydro-2H-pyran-2,4-diyl] dicarbamate (the tandem action of CouL, CouM, CouP, and NovN generates a biscarbamoyl analogue of the pseudodimer coumermycin A1) [Freel Meyers 2004b]; carbamoyl phosphate + decarbamoylnovobiocin -> phosphate + novobiocin (NovN is specific for carbamoyl phosphate as substrate. With acetyl phosphate, no product formation is observed) [Xu 2004]; carbamoyl phosphate + novclobiocin 104 -> phosphate + ? (87% of novclobiocin 104 is converted to the carbamoylated derivative after overnight incubation) [Xu 2004]; carbamoyl phosphate + novclobiocin 105 -> phosphate + novclobiocin 115 [Xu 2004]; carbamoyl phosphate + novclobiocin 107 -> phosphate + novclobiocin 117 [Xu 2004]; carbamoyl phosphate + novclobiocin 108 -> phosphate + novclobiocin 118 [Xu 2004]; carbamoyl phosphate + novclobiocin 283 -> phosphate + novclobiocin 284 [Xu 2004]
Cofactors in Streptomyces niveus: ATP (activation, carbamoyltransferase activity of NovN is dependent upon Mg-ATP) [Freel Meyers 2004a]; ATP (the enzyme is strictly dependent on the presence ATP and divalent cations such as Mg2+ or Mn2+. Optimal concentrations of both Mg2+ and ATP is 2 mM) [Xu 2004]
Metals and ions in Streptomyces niveus: Mg2+ (the enzyme is strictly dependent on the presence ATP and divalent cations such as Mg2+ or Mn2+. Optimal concentrations of both Mg2+ and ATP is 2 mM) [Xu 2004]; Mn2+ (the enzyme is strictly dependent on the presence ATP and divalent cations such as Mg2+ or Mn2+. Optimal concentrations of both Mg2+ and ATP is 2 mM) [Xu 2004]
KM in Streptomyces niveus: 0.0046 mM for decarbamoylnovobiocin (pH 8.5, 22°C) [Freel Meyers 2004a]; 0.0051 mM for Carbamoyl phosphate (pH 8.5, 22°C) [Freel Meyers 2004a]; 0.0019 mM for novclobiocin 104 (pH 8.0, 30°C) [Xu 2004]; 0.0024 mM for decarbamoylnovobiocin (pH 8.0, 30°C) [Xu 2004]; 0.0143 mM for novclobiocin 105 (pH 8.0, 30°C) [Xu 2004]
kcat in Streptomyces niveus: 4.1 s-1 for decarbamoylnovobiocin (pH 8.5, 22°C) [Freel Meyers 2004a]; 1.32 s-1 for novclobiocin 104 (pH 8.0, 30°C) [Xu 2004]; 1.53 s-1 for novclobiocin 105 (pH 8.0, 30°C) [Xu 2004]; 2.4 s-1 for decarbamoylnovobiocin (pH 8.0, 30°C) [Xu 2004]
kcat/KM in Streptomyces niveus: 891 mM-1 s-1 for decarbamoylnovobiocin (pH 8.5, 22°C) [Freel Meyers 2004a]; 107 mM-1 s-1 for novclobiocin 105 (pH 8.0, 30°C) [Xu 2004]; 695 mM-1 s-1 for novclobiocin 104 (pH 8.0, 30°C) [Xu 2004]; 1000 mM-1 s-1 for decarbamoylnovobiocin (pH 8.0, 30°C) [Xu 2004]
Function in Streptomyces niveus: physiological function (the enzyme is involved in the biosynthesis of the aminocoumarin antibiotics, novobiocin) [Freel Meyers 2004a, Xu 2004]
Subunits in Streptomyces niveus: x * 74499, calculated from sequence [Gomez Garcia 2008]; monomer (1 * 78500, calculated from sequence) [Xu 2004]
Molecular weight in Streptomyces niveus: 74499 Da (x * 74499, calculated from sequence) [Gomez Garcia 2008]; 78500 Da (1 * 78500, calculated from sequence) [Xu 2004]; 79000 Da (gel filtration) [Xu 2004]
pH optimum in Streptomyces niveus: 8.5 (assay at) [Freel Meyers 2004a]; 8 (assay at) [Xu 2004]
Temperature optimum in Streptomyces niveus: 22 °C (assay at room temperature) [Freel Meyers 2004a]; 30 °C (assay at) [Xu 2004]
Crystal structure in Streptomyces niveus: vapour diffusion method. Crystallized in two different crystal forms. Crystal form I belongs to space group C2 and native data are collected to 2.9 A resolution. Crystal form II has I-centred orthorhombic symmetry and native data are recorded to a resolution of 2.3 A at a synchrotron [Gomez Garcia 2008]
Cloning in Streptomyces niveus: expression in Escherichia coli [Freel Meyers 2004a]; overexpression in Streptomyces lividans as an N-terminal His6 fusion protein [Xu 2004]
Purification in Streptomyces niveus: N-His6-tagged protein [Freel Meyers 2004a]; N-terminal His6 fusion protein [Xu 2004]
Names used in Streptomyces niveus: NovN [Gomez Garcia 2008, Freel Meyers 2004a, Freel Meyers 2004b, Xu 2004]

References:
[Gomez Garcia 2008] Gomez Garcia, I.; Freel Meyers, C.L.; Walsh, C.T.; Lawson, D.M. Crystallization and preliminary X-ray analysis of the O-carbamoyltransferase NovN from the novobiocin-biosynthetic cluster of Streptomyces spheroides (2008), Acta Crystallogr. Sect. F, 64, 1000-1002.
[Freel Meyers 2004a] Freel Meyers, C.L.; Oberthür, M.; Xu, H.; Heide, L.; Kahne, D.; Walsh, C.T. Characterization of NovP and NovN: completion of novobiocin biosynthesis by sequential tailoring of the noviosyl ring (2004), Angew. Chem. Int. Ed. Engl., 43, 67-70.
[Freel Meyers 2004b] Freel Meyers, C.L.; Oberthür, M.; Heide, L.; Kahne, D.; Walsh, C.T. Assembly of dimeric variants of coumermycins by tandem action of the four biosynthetic enzymes CouL, CouM, CouP, and NovN (2004), Biochemistry, 43, 15022-15036.
[Xu 2004] Xu, H.; Heide, L.; Li, S.M. New aminocoumarin antibiotics formed by a combined mutational and chemoenzymatic approach utilizing the carbamoyltransferase NovN (2004), Chem. Biol., 11, 655-662.